Reaction: (13S,14S)-epoxy-(4Z,7Z,9E,11E,16Z,19Z)-docosahexaenoate + H2O = (7R,14S)-dihydroxy-(4Z,8E,10E,12Z,16Z,19Z)-docosahexaenoate
Mass and charge balanced.
Compounds:
- (13S,14S)-epoxy-(4Z,7Z,9E,11E,16Z,19Z)-docosahexaenoate (MNXM169535; chebi:131958), C22H29O3, charge -1, SMILES CC/C=C\C/C=C\C[C@@H]1O[C@H]1/C=C/C=C/C=C\C/C=C\CCC(=O)[O-]
- H2O (WATER; mnx:WATER), H2O, charge 0, SMILES [H]O[H]
- (7R,14S)-dihydroxy-(4Z,8E,10E,12Z,16Z,19Z)-docosahexaenoate (MNXM745261; chebi:137444), C22H31O4, charge -1, SMILES CC/C=C\C/C=C\C[C@H](O)/C=C\C=C\C=C\[C@H](O)C/C=C\CCC(=O)[O-]

The same reaction in each source database:
- MetaCyc: (13S,14S)-epoxy-maresin + H2O => maresin 1

Names: soluble epoxide hydrolase
EC numbers: 3.3.2.10 (soluble epoxide hydrolase)
Source identifiers: MetaCyc RXN-23020
MetaNetX MNXR199714
